ACSM2A, acyl-CoA synthetase medium-chain family member 2A (Homo sapiens)
============================================================

Lipid-related gene in the LIPID MAPS Proteome Database (LMP006793). Gene ID 123876. UniProt Q08AH3.

Synonyms: A-923A4.1; ACSM2
Map Location: 16p12.3
KEGG pathways: Metabolic pathways
Reactome pathways: Biological oxidations; Conjugation of salicylate with glycine; Phase II conjugation
GO function: catalytic activity (IEA)
Domains: AMP-binding enzyme C-terminal domain; AMP-dependent synthetase/ligase